ferredoxin-NADP+ reductase (adrenodoxin-type) (EC 1.18.1.2): catalytic mechanism

Bovine adrenodoxin (Adx) is a ferredoxin involved in the electron transfer from the flavoenzyme NADPH-adrenodoxin-reductase (AdR) to two P450 cytochromes; this process occurs in the production of steroid hormones.
Reference protein: NADPH:adrenodoxin oxidoreductase, mitochondrial, FDXR (P08165) of Bos taurus (Bovine)
Reaction: 2 di-mu-sulfido-diiron(2+) (CHEBI:33737) + NADPH(4-) (CHEBI:57783) => 2 di-mu-sulfido-diiron(1+) (CHEBI:33738) + NADP(3-) (CHEBI:58349) + hydron (CHEBI:15378)

Mechanism proposal 1 (rating 3 of 3): AdR has a bound FAD cofactor. NADPH docks and transfers its hydride to FAD. An electron from FADH- is transferred, via the main chain atoms of Ile 376 and then Thr 377, to the bound half of an Adx dimer (to its Cys 52, then to the [2Fe-2S] centre). The electron is then transferred to the non-AdR-bound Adx molecule which dissociates. The second electron from FADH. is transferred the remaining Adx by the same route; this is concomitant with proton transfer from FADH. to a water molecule bound, and made more basic, by Asp 159 and His 55.
Step 1. A hydride ion is transferred from the substrate NADP to the cofactor, FAD461.
Step 2. A single electron is transferred from the FAD461 to one of the substrate adrenodoxin dmers via the main chains of Ile376 and Thr377 and a second adrenodoxin dimer.
Step 3. FAD461 is deprotonated by a water molecule activated by Asp159. This results in the second electron transfer from FAD461 to the second adrenodoxin dimer via the main chains of Ile376 and Thr377.
Chemical components: intermediate terminated, native state of cofactor regenerated, overall product formed, native state of enzyme regenerated, hydride transfer, aromatic bimolecular nucleophilic addition, electron transfer, radical formation, intermediate formation, redox reaction, cofactor used, electron relay, overall reactant used, aromatic unimolecular elimination by the conjugate base, proton transfer, radical termination
References: Adrenodoxin Reductase-Adrenodoxin Complex Structure Suggests Electron Transfer Path in Steroid Biosynthesis (PMID:11053423); Crystal Structures of Adrenodoxin Reductase in Complex with NADP+and NADPH Suggesting a Mechanism for the Electron Transfer of an Enzyme Family†,‡ (PMID:10998235); A New Electron Transport Mechanism in Mitochondrial Steroid Hydroxylase Systems Based on Structural Changes upon the Reduction of Adrenodoxin† (PMID:12069587)

Catalytic residues:
- His87 (His55 in PDB 1e6e chain A, CATH 3.50.50.60): electrostatic stabiliser, hydrogen bond acceptor
- Asp191 (Asp159 in PDB 1e6e chain A, CATH 3.50.50.60): electrostatic stabiliser, hydrogen bond acceptor
- Ile408 (Ile376 in PDB 1e6e chain A, CATH 3.40.50.720), main-N: polar interaction, single electron acceptor, single electron donor, single electron relay
- Thr409 (Thr377 in PDB 1e6e chain A, CATH 3.40.50.720), main-C: polar interaction, single electron acceptor, single electron donor, single electron relay
